Automatic matches of the figure's words to Homo sapiens gene names (unchecked): SFRP1, SOST, LRP5, LRP6, APC

Caption: Schematic diagram of Wnt/β-catenin signalling pathway []
Paper: Apoptosis associated with Wnt/β-catenin pathway leads to steroid-induced avascular necrosis of femoral head. Chen Zhang, et al. BMC Musculoskelet Disord. 2015;16:132. PMC4453221, Fig. 1
Pathway figure: Wnt/Beta-catenin signalling pathway []
